1-dodecanoyl-sn-glycero-3-phosphocholine + hexadecanoyl-CoA = 1-dodecanoyl-2-hexadecanoyl-sn-glycero-3-phosphocholine + CoA
Rhea reaction RHEA:37511

Left side:
- 1-dodecanoyl-sn-glycero-3-phosphocholine [1-lauroyl-sn-glycero-3-phosphocholine]: CHEBI:74966; formula C20H42NO7P, charge 0; SMILES CCCCCCCCCCCC(=O)OC[C@@H](O)COP(=O)([O-])OCC[N+](C)(C)C
- hexadecanoyl-CoA [palmitoyl-CoA(4−)]: CHEBI:57379; formula C37H62N7O17P3S, charge -4; SMILES CCCCCCCCCCCCCCCC(=O)SCCNC(=O)CCNC(=O)[C@H](O)C(C)(C)COP(=O)([O-])OP(=O)([O-])OC[C@H]1O[C@@H](n2cnc3c(N)ncnc32)[C@H](O)[C@@H]1OP(=O)([O-])[O-]
Right side:
- 1-dodecanoyl-2-hexadecanoyl-sn-glycero-3-phosphocholine [1-lauroyl-2-palmitoyl-sn-glycero-3-phosphocholine]: CHEBI:75017; formula C36H72NO8P, charge 0; SMILES CCCCCCCCCCCCCCCC(=O)O[C@H](COC(=O)CCCCCCCCCCC)COP(=O)([O-])OCC[N+](C)(C)C
- CoA [coenzyme A(4−)]: CHEBI:57287; formula C21H32N7O16P3S, charge -4; SMILES CC(C)(COP(=O)([O-])OP(=O)([O-])OC[C@H]1O[C@@H](n2cnc3c(N)ncnc32)[C@H](O)[C@@H]1OP(=O)([O-])[O-])[C@@H](O)C(=O)NCCC(=O)NCCS
Reaction SMILES (left to right): CCCCCCCCCCCC(=O)OC[C@@H](O)COP(=O)([O-])OCC[N+](C)(C)C.CCCCCCCCCCCCCCCC(=O)SCCNC(=O)CCNC(=O)[C@H](O)C(C)(C)COP(=O)([O-])OP(=O)([O-])OC[C@H]1O[C@@H](N2C=NC3=C2N=CN=C3N)[C@H](O)[C@@H]1OP(=O)([O-])[O-]>>CCCCCCCCCCCCCCCC(=O)O[C@H](COC(=O)CCCCCCCCCCC)COP(=O)([O-])OCC[N+](C)(C)C.CC(C)(COP(=O)([O-])OP(=O)([O-])OC[C@H]1O[C@@H](N2C=NC3=C2N=CN=C3N)[C@H](O)[C@@H]1OP(=O)([O-])[O-])[C@@H](O)C(=O)NCCC(=O)NCCS
Status: approved, chemically balanced.
Gene Ontology function: GO:0047184 1-acylglycerophosphocholine O-acyltransferase activity
Specific form of: a 1-acyl-sn-glycero-3-phosphocholine + hexadecanoyl-CoA = 1-acyl-2-hexadecanoyl-sn-glycero-3-phosphocholine + CoA (RHEA:37803)

Enzymes curated in Swiss-Prot (8 proteins, 5 organisms):
- Homo sapiens (Human): LPCAT3, Lysophospholipid acyltransferase 5 (Q6P1A2; physiological direction left-to-right; experimental; PMID:18195019); LPCAT1, Lysophosphatidylcholine acyltransferase 1 (Q8NF37; physiological direction left-to-right; by similarity)
- Mus musculus (Mouse): Lpcat1, Lysophosphatidylcholine acyltransferase 1 (Q3TFD2; physiological direction left-to-right; experimental; PMID:16704971); Lpcat3, Lysophospholipid acyltransferase 5 (Q91V01; physiological direction left-to-right; by similarity)
- Bos taurus (Bovine): LPCAT3, Lysophospholipid acyltransferase 5 (Q3SZL3; physiological direction left-to-right; by similarity)
- Danio rerio (Zebrafish) (Brachydanio rerio): lpcat1, Lysophosphatidylcholine acyltransferase 1 (Q1LWG4; physiological direction left-to-right; by similarity)
- Rattus norvegicus (Rat): Lpcat1, Lysophosphatidylcholine acyltransferase 1 (Q1HAQ0; physiological direction left-to-right; by similarity); Lpcat3, Lysophospholipid acyltransferase 5 (Q5FVN0; physiological direction left-to-right; by similarity)

Literature: PMID:18195019, PMID:16704971
